ginsenoside Rg1
Oryctolagus cuniculus, Comparative Toxicogenomics Database, MeSH C035054

Effects on cell and tissue processes:
- [isoborneol results in increased intestinal absorption] which results in increased abundance of ginsenoside Rg1, in Tissues (PMID 23691437)
